MNXR107381: 5beta-pregnane-3,20-dione:(acceptor) delta4-oxidoreductase

Reaction: Reduced acceptor (MNXM1102419) + progesterone (MNXM730474) = 5beta-pregnan-3,20-dione (MNXM729569) + Acceptor (MNXM8975)
Not balanced or not checked.
Compounds:
- Reduced acceptor (MNXM1102419; keggC:C00030)
- progesterone (MNXM730474; chebi:17026), C21H30O2, charge 0, SMILES CC(=O)[C@H]1CC[C@H]2[C@@H]3CCC4=CC(=O)CC[C@]4(C)[C@H]3CC[C@]12C
- 5beta-pregnan-3,20-dione (MNXM729569; chebi:30154), C21H32O2, charge 0, SMILES CC(=O)[C@H]1CC[C@H]2[C@@H]3CC[C@@H]4CC(=O)CC[C@]4(C)[C@H]3CC[C@]12C
- Acceptor (MNXM8975; keggC:C00028)
EC numbers: 1.3.99.6 (3-oxo-5beta-steroid 4-dehydrogenase)

The same reaction in each source database:
- KEGG R02215 (5beta-pregnane-3,20-dione:(acceptor) delta4-oxidoreductase): 5beta-Pregnane-3,20-dione + Acceptor <=> Progesterone + Reduced acceptor
